Reaction: glutarate (MNXM1021) + NADH (MNXM10) + 2 H(+) (MNXM1) = 5-oxopentanoate (MNXM1410) + NAD(+) (MNXM8) + H2O (WATER)
Mass and charge balanced.
Compounds:
- glutarate (MNXM1021; chebi:30921), C5H6O4, charge -2, SMILES O=C([O-])CCCC(=O)[O-]
- NADH (MNXM10; chebi:57945), C21H27N7O14P2, charge -2, SMILES NC(=O)C1=CN([C@@H]2O[C@H](COP(=O)([O-])OP(=O)([O-])OC[C@H]3O[C@@H](N4C=NC5=C4N=CN=C5N)[C@H](O)[C@@H]3O)[C@@H](O)[C@H]2O)C=CC1
- H(+) (MNXM1; mnx:PROTON), H, charge 1, SMILES [H+]
- 5-oxopentanoate (MNXM1410; chebi:16120), C5H7O3, charge -1, SMILES O=CCCCC(=O)[O-]
- NAD(+) (MNXM8; chebi:57540), C21H26N7O14P2, charge -1, SMILES NC(=O)C1=CC=C[N+]([C@@H]2O[C@H](COP(=O)([O-])OP(=O)([O-])OC[C@H]3O[C@@H](N4C=NC5=C4N=CN=C5N)[C@H](O)[C@@H]3O)[C@@H](O)[C@H]2O)=C1
- H2O (WATER; mnx:WATER), H2O, charge 0, SMILES [H]O[H]

The same reaction in each source database:
- BiGG: 2 H+ + Nicotinamide adenine dinucleotide - reduced + Glutarate = H2O H2O + Nicotinamide adenine dinucleotide + 5-Oxopentanoate
- KEGG: 5-Oxopentanoate + NAD+ + H2O <=> Glutarate + NADH + H+
- SABIO-RK: NAD+ + H2O + 5-Oxopentanoate = NADH + H+ + Glutarate
- ModelSEED: H2O + NAD + 5-Oxopentanoate = NADH + 2 H+ + Glutarate
- VMH: Water + Nicotinamide adenine dinucleotide + 5-Oxopentanoate => 2 h + Nicotinamide adenine dinucleotide - reduced + Glutarate

Names: Glutarate-semialdehyde:NAD+ oxidoreductase; glutarate-semialdehyde:NAD+ oxidoreductase; R02401; glutarate semialdehyde dehydrogenase; glutarate-semialdehyde dehydrogenase; L-glutamate gamma-semialdehyde dehydrogenase
EC numbers: 1.2.1.20 (glutarate-semialdehyde dehydrogenase); 1.2.1.88 (L-glutamate gamma-semialdehyde dehydrogenase)
Source identifiers: BiGG OXPTNDH, KEGG R02401, SABIO-RK 2340, ModelSEED rxn01729, VMH OXPTNDH
MetaNetX MNXR102248
